Thioproperazine
KEGG drug group DG00879

Class:
- Neuropsychiatric agent
- DG01478  Dopamine antagonist
- DG01474  Dopamine D2-receptor antagonist
- DG03200  Antipsychotic agent
- DG01905  Phenothiazine antipsychotics

Members:
- D08585  Thioproperazine (INN)
- D01447  Thioproperazine mesilate (JAN)

Comment:
- ATC code: N05AB08
